YHI9 (SEED subsystem)

Functional roles, each with the reactions it catalyses.

GTP cyclohydrolase I (EC 3.5.4.16) type 1
  H2O + GTP => Formate + H+ + 7,8-Dihydroneopterin 3'-triphosphate (rxn00299)
  H2O + GTP <=> Formamidopyrimidine nucleoside triphosphate (rxn00302)
  2,5-Diamino-6-(5'-triphosphoryl-3',4'-trihydroxy-2'-oxopentyl)- amino-4-oxopyrimidine => H2O + 7,8-Dihydroneopterin 3'-triphosphate (rxn03174)
  H2O + Formamidopyrimidine nucleoside triphosphate <=> Formate + H+ + 2,5-Diaminopyrimidine nucleoside triphosphate (rxn03419)
  2,5-Diaminopyrimidine nucleoside triphosphate <=> 2,5-Diamino-6-(5'-triphosphoryl-3',4'-trihydroxy-2'-oxopentyl)- amino-4-oxopyrimidine (rxn03421)
Dihydrofolate reductase (EC 1.5.1.3)
  NADP + Tetrahydrofolate <=> NADPH + H+ + Dihydrofolate (rxn00686)
  NADP + Dihydrofolate <=> NADPH + H+ + Folate (rxn01602)
Thymidylate kinase (EC 2.7.4.9)
  ATP + dTMP <=> ADP + dTDP (rxn01513)
Dihydropteroate synthase (EC 2.5.1.15)
  ABEE + 6-hydroxymethyl dihydropterin <=> H2O + Dihydropteroate (rxn02200)
  ABEE + 2-Amino-4-hydroxy-6-hydroxymethyl-7-8-dihydropteridinediphosphate => PPi + Dihydropteroate (rxn02201)

Class: Experimental Subsystems